Relations between molecules in a Homo sapiens pathway from PANTHER.
Pathway Commons derived these pairs by rule from the database's reactions. Any PMIDs belong to those reactions, and may not test the pair.

- Each of ADAT2, UPRT catalyses a step that precedes the step catalysed by UPP1, UPP2.
- cytosine is consumed under control of ADAT2.
- uridine is consumed under control of UCK1, UCK2 [PMID 195585, 8812458, 11306702, 12199906, 14609716, 15130468]; UCKL1 [PMID 195585, 11306702, 12199906, 14609716, 15130468]; UPRT.
- ADP is consumed under control of NME1, NME2 [PMID 15242782]; NME3; NME4 [PMID 9099850].
- 5-O-phosphono-alpha-D-ribofuranosyl diphosphate is consumed under control of UPP1, UPP2.
- cytidine is consumed under control of UCK1, UCK2, UCKL1 [PMID 195585, 11306702, 12199906, 14609716, 15130468].
- uracil is consumed under control of UPP1; UPP2 [PMID 6087295, 7488099, 9305963, 11278417, 12084455, 12849978].
- phosphate(3-) is consumed under control of UPRT.
- CTP(4-) is consumed under control of NME1, NME2 [PMID 7050910]; NME3; NME4 [PMID 9099850].
- cytosine is used to produce ammonia, uracil.
- uridine is used to produce alpha-D-ribose 1-phosphate, uridine 5'-monophosphate; uracil [PMID 7488099, 11278417, 12084455, 12849978, 19291308].
- ADP is used to produce CDP; ATP(4-) [PMID 195572, 8843353, 9099850, 9434148, 11485571, 15242782 and 1 more].
- Each of 5-O-phosphono-alpha-D-ribofuranosyl diphosphate, uracil is used to produce uridine 5'-monophosphate.
- cytidine 5'-monophosphate is used to produce CDP.
- cytidine is used to produce ammonia, cytidine 5'-monophosphate; uridine [PMID 7923172, 8001985, 8422236, 14744791, 15087440, 15689149].
- phosphate(3-) is used to produce alpha-D-ribose 1-phosphate, uracil.
- CTP(4-) is used to produce CDP; ATP(4-) [PMID 1851158, 7050910, 9099850, 9488696, 10799505, 11277919 and 3 more].
- ADAT2 controls production of ammonia [PMID 25916855]; uracil.
- Each of NME1, NME2 controls production of CDP; ATP(4-) [PMID 15242782].
- NME3 controls production of ATP(4-), CDP.
- NME4 controls production of CDP; ATP(4-) [PMID 9099850].
- Each of UCK1, UCK2, UCKL1 controls production of cytidine 5'-monophosphate, uridine 5'-monophosphate.
- Each of UPP1, UPP2 controls production of uridine 5'-monophosphate.
- UPRT controls production of alpha-D-ribose 1-phosphate, uracil.
- uridine reacts with phosphate(3-).
- ADP reacts with CTP(4-) [PMID 7050910, 9099850].
- 5-O-phosphono-alpha-D-ribofuranosyl diphosphate reacts with uracil.

Genes (11): ADAT2, NME1, NME2, NME3, NME4, UCK1, UCK2, UCKL1, UPP1, UPP2, UPRT
Small molecules (14): 5-O-phosphono-alpha-D-ribofuranosyl diphosphate; ADP; ATP(4-); CDP; CTP(4-); alpha-D-ribose 1-phosphate; ammonia; cytidine; cytidine 5'-monophosphate; cytosine; phosphate(3-); uracil; uridine; uridine 5'-monophosphate

Pathway: Salvage pyrimidine ribonucleotides